Synergistic effect of cyclopamine and rapamycin
Cyclopamine and Rapamycin Synergistically Inhibit mTOR Signalling in Mouse Hepatocytes, Revealing an Interaction of Hedgehog and mTor Signalling in the Liver. Luise Spormann, et al. Cells. 2020 Aug;9(8):1817. PMC7464279, F7

Synergistic effect of cyclopamine and rapamycin. C57BL/6N hepatocytes were treated with cyclopamine and/or rapamycin for 24 h. The treatment with cyclopamine had no effect on mechanistic target of rapamycin (mTOR) signalling, whereas the treatment with rapamycin had weak inhibitory effects on p70S6 downstream signalling and mitochondrial respiration. However, the simultaneous treatment with cyclopamine and rapamycin exhibited strong inhibitory effects on p70S6 downstream signalling as well as mitochondrial respiration, revealing an impact of Hh signalling on the mTOR pathway. SMO: Smoothened, PTCH: Patched, CK1: Casein kinase 1, FU: Fused, SUFU: Suppressor of Fused, GSK3: Glycogen synthase kinase 3, GLI1-3: glioma-associated oncogene family zinc finger 1-3, Akt: Protein kinase B, TCS: Tuberous sclerosis complex, mTORC1/2; mechanistic target of rapamycin complex 1/2, 4E-BP1: Eukaryotic translation initiation factor 4E-binding protein 1, p70S6: Ribosomal protein S6 kinase beta-1.

Text mining of the figure suggests these Homo sapiens genes: SMO, SUFU, GLI1, GLI2, GLI3
